transcription elongation by RNA polymerase II (GO:0006368) (incomplete)
Organism: Schizosaccharomyces pombe
Type: Gene Ontology causal activity model

Activities in causal order:
1. RNA polymerase II CTD heptapeptide repeat S5 kinase activity, enabled by mcs6 (part of transcription factor TFIIK complex) [experimental: PMID 23122962]
   occurs in: nucleus [PMID 16823372]
   output: PR:000044737
   part of: positive regulation of transcription elongation by RNA polymerase II [PMID 19328067]
   directly positively regulates (+) step 2 (PR:000044737 chromatin-protein adaptor activity)
2. chromatin-protein adaptor activity, enabled by PR:000044737 [author statement supported by traceable reference: PMID 19328067]
   part of: transcription elongation by RNA polymerase II [PMID 19328067]
3. cyclin-dependent protein serine/threonine kinase activator activity, enabled by pch1 (part of P-TEFb complex) [experimental: PMID 12904290]
   occurs in: nucleus [PMID 16823372]
   part of: positive regulation of DNA-templated transcription, elongation [GO_REF:0000033]
   directly positively regulates (+) step 10 (cdk9 cyclin-dependent protein serine/threonine kinase activity) [biological aspect of ancestor, experimental: GO_REF:0000033, PMID 12904290]
4. cyclin-dependent protein serine/threonine kinase activity, enabled by mcs6 [biological aspect of ancestor, direct assay, experimental: GO_REF:0000033, PMID 15829570, PMID 19328067, PMID 8557036, PMID 8557037]
   occurs in: chromatin [PMID 20605454]
   part of: positive regulation of transcription elongation by RNA polymerase II [PMID 19328067]
   directly positively regulates (+) step 11 (DSIF complex transcription elongation factor activity) [biological aspect of ancestor, direct assay, experimental: GO_REF:0000033, PMID 15829570, PMID 19328067, PMID 8557036, PMID 8557037]
5. H2A-H2B histone complex chaperone activity, enabled by spt16 (part of FACT complex) [experimental: PMID 31837996, PMID 34731638]
   occurs in: nucleus [PMID 16823372, PMID 17614284]
   part of: transcription elongation-coupled chromatin remodeling [GO_REF:0000111]
   is constitutively upstream of step 9 (PR:000044738 chromatin-protein adaptor activity) [experimental: PMID 31837996, PMID 34731638]
6. H2A-H2B histone complex chaperone activity, enabled by pob3 (part of FACT complex) [experimental: PMID 31837996, PMID 34731638]
   occurs in: nucleus [PMID 16823372, PMID 17614284]
   part of: transcription elongation-coupled chromatin remodeling [PMID 33846633]
   is constitutively upstream of step 9 (PR:000044738 chromatin-protein adaptor activity) [experimental: PMID 31837996, PMID 34731638]
7. cyclin-dependent protein serine/threonine kinase activator activity, enabled by lsc1 (part of CTDK-1 complex) [mutant phenotype: PMID 17502918, PMID 20605454]
   occurs in: nucleus [PMID 17502918]
   part of: positive regulation of DNA-templated transcription, elongation [GO_REF:0000033]
   directly positively regulates (+) step 8 (lsk1 RNA polymerase II CTD heptapeptide repeat S2 kinase activity) [mutant phenotype: PMID 17502918, PMID 20605454]
8. RNA polymerase II CTD heptapeptide repeat S2 kinase activity, enabled by lsk1 (part of CTDK-1 complex) [direct assay, mutant phenotype: PMID 19328067, PMID 20605454, PMID 23122962]
   occurs in: nucleus [PMID 15537703, PMID 16823372, PMID 17502918]
   part of: positive regulation of transcription elongation by RNA polymerase II [GO_REF:0000033]
   directly positively regulates (+) step 9 (PR:000044738 chromatin-protein adaptor activity) [direct assay, mutant phenotype: PMID 19328067, PMID 20605454, PMID 23122962]
9. chromatin-protein adaptor activity, enabled by PR:000044738 [experimental: PMID 22508988]
   part of: transcription elongation by RNA polymerase II [PMID 19328067]
   is constitutively upstream of step 10 (cdk9 cyclin-dependent protein serine/threonine kinase activity)
10. cyclin-dependent protein serine/threonine kinase activity, enabled by cdk9 (part of P-TEFb complex) [direct assay: PMID 16428435]
   occurs in: chromatin (part of nucleus) [PMID 20605454]
   part of: positive regulation of transcription elongation by RNA polymerase II [GO_REF:0000033, PMID 19328067, PMID 29899453]
   directly positively regulates (+) step 11 (DSIF complex transcription elongation factor activity) [direct assay: PMID 16428435]
11. transcription elongation factor activity, enabled by DSIF complex (made of spt4, spt5) [experimental: PMID 19460865]
   occurs in: chromatin [GO_REF:0000111]
   part of: transcription elongation by RNA polymerase II [PMID 19460865]

Gene products: cdk9, lsc1, lsk1, mcs6, pch1, pob3, spt16, spt4, spt5